a ganglioside Ac-O-8-GD1b = a ganglioside Ac-O-9-GD1b
Rhea reaction RHEA:79823

Left side:
- a ganglioside Ac-O-8-GD1b [β-D-galactosyl-(1→3)-N-acetyl-β-D-galactosaminyl-(1→4)-[N-acetyl-8-O-acetylneuraminosyl-(2→8)-α-N-acetylneuraminosyl-(2→3)]-β-D-galactosyl-(1→4)-β-D-glucosyl-(1↔1')-ceramide(2−)]: CHEBI:231266; formula C54H84N4O40R2, charge -2; SMILES [1*][C@@H](O)[C@H](CO[C@@H]1O[C@H](CO)[C@@H](O[C@@H]2O[C@H](CO)[C@H](O[C@@H]3O[C@H](CO)[C@H](O)[C@H](O[C@@H]4O[C@H](CO)[C@H](O)[C@H](O)[C@H]4O)[C@H]3NC(C)=O)[C@H](O[C@]3(C(=O)[O-])C[C@H](O)[C@@H](NC(C)=O)[C@H]([C@H](O)[C@@H](CO)O[C@]4(C(=O)[O-])C[C@H](O)[C@@H](NC(C)=O)[C@H]([C@H](O)[C@@H](CO)OC(C)=O)O4)O3)[C@H]2O)[C@H](O)[C@H]1O)NC([2*])=O
Right side:
- a ganglioside Ac-O-9-GD1b [β-D-galactosyl-(1→3)-N-acetyl-β-D-galactosaminyl-(1→4)-[N-acetyl-9-O-acetylneuraminosyl-(2→8)-α-N-acetylneuraminosyl-(2→3)]-β-D-galactosyl-(1→4)-β-D-glucosyl-(1↔1')-ceramide(2−)]: CHEBI:231268; formula C54H84N4O40R2, charge -2; SMILES [1*][C@@H](O)[C@H](CO[C@@H]1O[C@H](CO)[C@@H](O[C@@H]2O[C@H](CO)[C@H](O[C@@H]3O[C@H](CO)[C@H](O)[C@H](O[C@@H]4O[C@H](CO)[C@H](O)[C@H](O)[C@H]4O)[C@H]3NC(C)=O)[C@H](O[C@]3(C(=O)[O-])C[C@H](O)[C@@H](NC(C)=O)[C@H]([C@H](O)[C@@H](CO)O[C@]4(C(=O)[O-])C[C@H](O)[C@@H](NC(C)=O)[C@H]([C@H](O)[C@H](O)COC(C)=O)O4)O3)[C@H]2O)[C@H](O)[C@H]1O)NC([2*])=O
Reaction SMILES (left to right): [1*][C@@H](O)[C@H](CO[C@@H]1O[C@H](CO)[C@@H](O[C@@H]2O[C@H](CO)[C@H](O[C@@H]3O[C@H](CO)[C@H](O)[C@H](O[C@@H]4O[C@H](CO)[C@H](O)[C@H](O)[C@H]4O)[C@H]3NC(C)=O)[C@H](O[C@]3(C(=O)[O-])C[C@H](O)[C@@H](NC(C)=O)[C@]([H])([C@H](O)[C@@H](CO)O[C@]4(C(=O)[O-])C[C@H](O)[C@@H](NC(C)=O)[C@]([H])([C@H](O)[C@@H](CO)OC(C)=O)O4)O3)[C@H]2O)[C@H](O)[C@H]1O)NC([2*])=O>>[1*][C@@H](O)[C@H](CO[C@@H]1O[C@H](CO)[C@@H](O[C@@H]2O[C@H](CO)[C@H](O[C@@H]3O[C@H](CO)[C@H](O)[C@H](O[C@@H]4O[C@H](CO)[C@H](O)[C@H](O)[C@H]4O)[C@H]3NC(C)=O)[C@H](O[C@]3(C(=O)[O-])C[C@H](O)[C@@H](NC(C)=O)[C@]([H])([C@H](O)[C@@H](CO)O[C@]4(C(=O)[O-])C[C@H](O)[C@@H](NC(C)=O)[C@]([H])([C@H](O)[C@H](O)COC(C)=O)O4)O3)[C@H]2O)[C@H](O)[C@H]1O)NC([2*])=O
Status: preliminary, chemically balanced.
Comment: This reaction can occur spontaneously
General form of 1 reaction(s):
- a ganglioside Ac-O-8-GD1b(d18:1(4E)) = a ganglioside Ac-O-9-GD1b(d18:1(4E)) (RHEA:79943)

Literature: PMID:23226505
